SynGO synapse annotation of Uba52
GO-CAM causal activity model. Organism: Mus musculus.
Rationale: 18/5/2018 Pim rule: NAS_CPLX_1 rationale: Ribosomes are present in the axonal compartment (Fig.1, RL22 used as marker protein using the RiboTag mouse line; electron and fluorescence microscopy) and protein translation is shown to occur in this compartment (PMID:27321671). RL40 is a generally accepted constituent of the ribosome. No functions of RL40 are known independent from the ribosomal complex. Inference to term "ribosome (GO:0005840)" part_of "presynapse (GO:0098793)" is trivial. C_ref CC: SynGO ID #1681 ("presynaptic ribosome") P_inf CC: SynGO ID #608 P_inf CC additional: - Biesemann et al.(2014), PMID:24413018, TableS1, prep:synapse - Takamori et al.(2006), PMID:17110340, TableS1, prep:sv - Distler et al.(2014), PMID:25211037, Table S1, prep:synapse - Fernandez et al.(2009), PMID:19455133, TableS1, prep:psd Complex membership: RL40 protein is a fixed member of the 60S ribosomal subunit complex. - Shown in crystal structure (PMID:28138070, see Fig.1, name: el40) - GO annotations to "structural constituent of ribosome (GO:0003735)" (ISO and IEA). Experimental description: Briefly adult mouse brains (2-16 months, 20 animals, 10 g wet weight) were homogenized ... p. 915

Annotated activities:
1. activity of Uba52 [author statement without traceable support: PMID 16452087]
   occurs in: ribosome (part of presynapse) [PMID 16452087]

Gene products: Uba52